Reaction: ATP + GGLHRHGSIINRKEEI <-> ADP + GGLHRHGpSIINRKEEI (SABIO-RK)

Saccharomyces cerevisiae: protein kinase C (EC 2.7.11.13), PKC1 (P24583). Source: Protein kinase C in yeast. Characteristics of the Saccharomyces cerevisiae PKC1 gene product (PMID 8207004).
  - ATP + GGLHRHGSIINRKEEI => ADP + GGLHRHGpSIINRKEEI; cofactor Mg2+; recombinant; 30 °C; concentration(Mg2+) 0 to 0.01 M, concentration(GGLHRHGSIINRKEEI) 0.05 mg/ml, Km(Mg2+) 0.0006 M, concentration(ATP) 5e-05 M
  - GGLHRHGSIINRKEEI + ATP => GGLHRHGpSIINRKEEI + ADP; cofactor Mg2+; recombinant; 30 °C; concentration(GGLHRHGSIINRKEEI) 0 to 0.05 mg/ml, concentration(Mg2+) 0.01 M, Km(ATP) 2.2e-05 M, Km(GGLHRHGSIINRKEEI) 9.3e-06 M, concentration(ATP) 0 to 5e-05 M
  - GGLHRHGSIINRKEEI + ATP => ADP + GGLHRHGpSIINRKEEI; inhibited by Staurosporine; cofactor Mg2+
  - GGLHRHGSIINRKEEI + ATP => ADP + GGLHRHGpSIINRKEEI; inhibited by GGLHRHGAIINRK; cofactor Mg2+; rate law Competitive inhibition; recombinant; 30 °C; concentration(ATP) 5e-05 M, concentration(GGLHRHGSIINRKEEI) 0.002 to 0.04 mg/ml, concentration(Mg2+) 0.01 M, concentration(GGLHRHGAIINRK) 0 to 0.04 mg/ml, Ki(GGLHRHGAIINRK) 1.6e-06 M